Type: chemical
Organism: Homo sapiens

Targets:
1. [this chemical] down-regulates CDK1 by chemical inhibition. Other
2. [this chemical] down-regulates CDK2 by chemical inhibition. Other
3. [this chemical] down-regulates CDK5 by chemical inhibition. Other
4. [this chemical] down-regulates CDK9 by chemical inhibition. Other

Regulator: Dinaciclib
Identifier: CID:46926350